Transfer of a glycosyl group: reactions of human microbiome metabolites

Source: MiMeDB, the Microbial Metabolites Database

Reactions (main precursor => main product):
Pseudouridine 5'-phosphate => Uracil; enzyme: Pseudouridine-5'-phosphate glycosidase; found in 1 microbe, among them Escherichia coli; source PathBank